Relations of Homo sapiens PHACTR2 in Comparative Toxicogenomics Database, through Pathway Commons
Gene-to-gene relations here were derived automatically, often by joining two papers through a shared chemical. They need not mean that one gene acts on the other.

PHACTR2 has its expression controlled by NOG [PMID 27188386]; PPARA [PMID 19710929].
PHACTR2 has its state changed by AQP7 [PMID 11972053, 32406909]; AQP9 [PMID 11972053, 19341753, 32406909]; AS3MT [PMID 28537708, 32406909]; CTSL [PMID 23968587, 32406909]; GSTO1 [PMID 16930657, 32406909]; PNP [PMID 12928150, 19248796, 32406909]; SLCO1B1 [PMID 16479312, 32406909].
PHACTR2 is affected by (-)-epigallocatechin 3-gallate [PMID 22079256]; 2,3,7,8-tetrachlorodibenzodioxine [PMID 20702594, 22298810]; 5-azacytidine [PMID 20823114]; CGP 52608 [PMID 28238834]; Enterolactone [PMID 19167446]; FR900359 [PMID 37730182]; Selenium [PMID 19244175]; Vitamin E [PMID 19244175]; all-trans-retinoic acid [PMID 33167477]; aristolochic acid A [PMID 33212167]; arsenite(3-) [PMID 32406909]; atrazine [PMID 22378314]; benzo[a]pyrene [PMID 19770486, 20106945, 21632981, 22300585, 27901495]; benzo[a]pyrene diol epoxide I [PMID 19150397]; cadmium dichloride [PMID 18560533]; caffeine [PMID 35688186]; carbamazepine [PMID 25979313]; chromium(6+) [PMID 30690063]; cobalt dichloride [PMID 19320972]; coumestrol [PMID 19167446]; cyclosporin A [PMID 20106945, 25562108, 27989131]; cytarabine [PMID 21198554]; dorsomorphin [PMID 27188386]; geldanamycin [PMID 26705709]; leflunomide [PMID 28988120].
PHACTR2 is affected by methylmercury chloride [PMID 26272509, 27188386]; paracetamol [PMID 21420995, 33387578]; phenylmercury acetate [PMID 26272509, 27188386]; pirinixic acid [PMID 19710929]; potassium chromate [PMID 22079256, 22714537]; quercetin [PMID 21632981]; sulforaphane [PMID 26833863]; sunitinib [PMID 31533062]; torcetrapib [PMID 23228038]; trichostatin A [PMID 24935251, 26272509, 27188386]; valproic acid [PMID 23179753, 24935251, 25979313, 26272509, 27188386, 28001369 and 1 more]; vorinostat [PMID 27188386].
PHACTR2 is in a complex with G3BP1; RORA.